carbendazim
Enchytraeus albidus, Comparative Toxicogenomics Database, MeSH C006698

Carbendazim affects the expression of mRNA:
- MAL-A2, RDH3, STMN1 (PMID 22558331)
